Pathway figure: Simplified view of the canonical Wnt signaling pathway (Modified from ref
Paper: Wnt Signaling in Bone. Takuo Kubota, et al. Clin Pediatr Endocrinol. 2010 Jul;19(3):49-56. PMC3687624, F1
Automatic matches of the figure's words to Homo sapiens gene names (unchecked): SOST, GSK3B, APC, LRP6, LRP5

Caption: Simplified view of the canonical Wnt signaling pathway (Modified from ref. ). (A) In the absence of Wnts, β-catenin (β-cat) forms a complex with GSK-3β, Axin and APC and is phosphorylated by mainly GSK-3β. Phosphorylated β-catenin is conjugated with ubiquitin and then degraded by proteosome. Dkk, sclerostin (SOST) and Sfrp are secreted Wnt inhibitors; the two former molecules bind to LRP5/6, and the latter associates with Wnts. (B) When Wnts bind to Frizzled and LRP5 or LRP6 in a ternary complex at the cell surface, Axin is recruited away from the β-catenin destruction machine to LRP5 or LRP6, leading to the accumulation of β-catenin. Accumulated β-catenin translocates into the nucleus and activates LEF/ TCF-mediated gene transcription.
